iUMNK88_1353: genome-scale metabolic model of Escherichia coli UMNK88
A model in the BiGG Models knowledgebase.

The model has 2777 reactions, 1969 metabolites and 1352 genes. Metabolites by compartment: cytosol 1109, periplasm 475, extracellular space 385.

Subsystems (reactions, genes):
- Extracellular exchange: 384, 0
- Transport, Inner Membrane: 333, 242
- Transport, Outer Membrane Porin: 271, 7
- Glycerophospholipid Metabolism: 246, 24
- Cofactor and Prosthetic Group Biosynthesis: 228, 179
- Alternate Carbon Metabolism: 198, 172
- Nucleotide Salvage Pathway: 140, 76
- Cell Envelope Biosynthesis: 134, 51
- Inorganic Ion Transport and Metabolism: 126, 76
- Lipopolysaccharide Biosynthesis / Recycling: 56, 43
- Membrane Lipid Metabolism: 52, 15
- Oxidative Phosphorylation: 51, 85
- Transport, Outer Membrane: 47, 24
- Arginine and Proline Metabolism: 41, 38
- Murein Recycling: 38, 29
- Unassigned: 27, 32
- Purine and Pyrimidine Biosynthesis: 26, 22
- Tyrosine, Tryptophan, and Phenylalanine Metabolism: 23, 24
- tRNA Charging: 22, 23
- Glycolysis/Gluconeogenesis: 22, 29
- Transport Outer Membrane Porin: 20, 5
- Threonine and Lysine Metabolism: 19, 19
- Valine, Leucine, and Isoleucine Metabolism: 16, 14
- Murein Biosynthesis: 15, 10
- Transport: 15, 14
- Citric Acid Cycle: 14, 21
- Cysteine Metabolism: 14, 24
- Methionine Metabolism: 14, 12
- Glycine and Serine Metabolism: 14, 14
- Nitrogen Metabolism: 13, 16
- Reactions with no subsystem: 13, 8
- Pentose Phosphate Pathway: 12, 13
- Aromatic Acid Breakdown: 12, 12
- Pyruvate Metabolism: 11, 35
- Alanine and Aspartate Metabolism: 10, 12
- Histidine Metabolism: 10, 9
- Methylglyoxal Metabolism: 9, 8
- Folate Metabolism: 9, 10
- Anaplerotic Reactions: 8, 10
- Intracellular demand: 7, 0
- Transport Inner Membrane: 7, 5
- Glutamate Metabolism: 6, 10
- Lipopolysaccharide Biosynthesis,  Recycling: 6, 3
- Pentose and Glucuronate Interconversions: 5, 4
- Biomass and maintenance functions: 4, 2
- Glyoxylate Metabolism: 4, 4
- Exchange: 4, 5
- Transport; Inner Membrane: 4, 1
- Lysine Metabolism: 3, 3
- Alternate Carbon source: 3, 5
- Lipopolysaccharide Biosynthesis Recycling: 2, 6
- penicillin breakdown: 2, 4
- Translation: 1, 1
- Urea Cycle: 1, 3
- Histidine metabolism: 1, 0
- Tryptophan metabolism: 1, 1
- Phenylalanine Metabolism: 1, 5
- Transport Outer Membrane: 1, 5
- purine metabolism: 1, 1

Biomass reaction E. coli biomass objective function (iJO1366) - WT - with 53.95 GAM estimate: 0.000223 10-Formyltetrahydrofolate [cytosol] + 0.000223 2-Demethylmenaquinol 8 [cytosol] + 2.5e-05 [2Fe-2S] iron-sulfur cluster [cytosol] + 0.000248 [4Fe-4S] iron-sulfur cluster [cytosol] + 0.000223 5-Methyltetrahydrofolate [cytosol] + 0.000279 Acetyl-CoA [cytosol] + 0.000223 Adenosylcobalamin [cytosol] + 0.499149 L-Alanine [cytosol] + 0.000223 S-Adenosyl-L-methionine [cytosol] + 0.28742 L-Arginine [cytosol] + 0.234232 L-Asparagine [cytosol] + 0.234232 L-Aspartate [cytosol] + 54.12 ATP [cytosol] + 0.000116 Bis-molybdopterin guanine dinucleotide [cytosol] + 2e-06 Biotin [cytosol] + 0.004952 Calcium [cytosol] + 0.000223 Chorismate [cytosol] + 0.004952 Chloride [cytosol] + 0.002944 Cardiolipin (tetrahexadecanoyl, n-C16:0) [periplasm] + 0.00229 Cardiolipin (tetrahexadec-9-enoyl, n-C16:1) [periplasm] + 0.00118 Cardiolipin (tetraoctadec-11-enoyl, n-C18:1) [periplasm] + 0.000168 Coenzyme A [cytosol] + 2.4e-05 Co2+ [cytosol] + 0.008151 Core oligosaccharide lipid A [extracellular space] + 0.129799 CTP [cytosol] + 0.000674 Copper [cytosol] + 0.088988 L-Cysteine [cytosol] + 0.024805 DATP [cytosol] + 0.025612 DCTP [cytosol] + 0.025612 DGTP [cytosol] + 0.024805 DTTP [cytosol] + 0.000223 Enterochelin [cytosol] + 0.000223 Flavin adenine dinucleotide oxidized [cytosol] + 0.006388 Fe2+ [cytosol] + 0.007428 Iron (Fe3+) [cytosol] + 0.255712 L-Glutamine [cytosol] + 0.255712 L-Glutamate [cytosol] + 0.595297 Glycine [cytosol] + 0.154187 Glycogen [cytosol] + 0.000223 Reduced glutathione [cytosol] + 0.209121 GTP [cytosol] + 48.7529 H2O [cytosol] + 0.000223 Heme O [cytosol] + 0.092056 L-Histidine [cytosol] + 0.282306 L-Isoleucine [cytosol] + 0.18569 Potassium [cytosol] + 0.437778 L-Leucine [cytosol] + 3e-06 Lipoate (protein bound) [cytosol] + 0.333448 L-Lysine [cytosol] + 3.1e-05 Malonyl CoA [cytosol] + 0.149336 L-Methionine [cytosol] + 0.008253 Magnesium [cytosol] + 0.000223 5,10-Methylenetetrahydrofolate [cytosol] + 0.000658 Manganese [cytosol] + 7e-06 Molybdate [cytosol] + 7e-06 Molybdopterin cytosine dinucleotide [cytosol] + 7e-06 Molybdopterin guanine dinucleotide [cytosol] + 0.000223 Menaquinol 8 [cytosol] + 0.001345 Two linked disacharide tripeptide murein units (uncrosslinked, middle of chain) [periplasm] + 0.000605 Two disacharide linked murein units, tripeptide crosslinked tetrapeptide (A2pm->D-ala) (middle of chain) [periplasm] + 0.005381 Two linked disacharide tetrapeptide murein units (uncrosslinked, middle of chain) [periplasm] + 0.005448 Two disacharide linked murein units, tetrapeptide corsslinked tetrapeptide (A2pm->D-ala) (middle of chain) [periplasm] + 0.000673 Three disacharide linked murein units (tetrapeptide crosslinked tetrapeptide (A2pm->D-ala) & tetrapeptide corsslinked tetrapeptide (A2pm->D-ala)) (middle of chain) [periplasm] + 0.001787 Nicotinamide adenine dinucleotide [cytosol] + 4.5e-05 Nicotinamide adenine dinucleotide - reduced [cytosol] + 0.000112 Nicotinamide adenine dinucleotide phosphate [cytosol] + 0.000335 Nicotinamide adenine dinucleotide phosphate - reduced [cytosol] + 0.012379 Ammonium [cytosol] + 0.000307 Nickel [cytosol] + 0.012366 Phosphatidylethanolamine (dihexadecanoyl, n-C16:0) [cytosol] + 0.031798 Phosphatidylethanolamine (dihexadecanoyl, n-C16:0) [periplasm] + 0.009618 Phosphatidylethanolamine (dihexadec-9enoyl, n-C16:1) [cytosol] + 0.024732 Phosphatidylethanolamine (dihexadec-9enoyl, n-C16:1) [periplasm] + 0.004957 Phosphatidylethanolamine (dioctadec-11-enoyl, n-C18:1) [cytosol] + 0.012747 Phosphatidylethanolamine (dioctadec-11-enoyl, n-C18:1) [periplasm] + 0.005707 Phosphatidylglycerol (dihexadecanoyl, n-C16:0) [cytosol] + 0.004892 Phosphatidylglycerol (dihexadecanoyl, n-C16:0) [periplasm] + 0.004439 Phosphatidylglycerol (dihexadec-9-enoyl, n-C16:1) [cytosol] + 0.003805 Phosphatidylglycerol (dihexadec-9-enoyl, n-C16:1) [periplasm] + 0.002288 Phosphatidylglycerol (dioctadec-11-enoyl, n-C18:1) [cytosol] + 0.001961 Phosphatidylglycerol (dioctadec-11-enoyl, n-C18:1) [periplasm] + 0.180021 L-Phenylalanine [cytosol] + 0.000223 Protoheme [cytosol] + 0.214798 L-Proline [cytosol] + 0.03327 Putrescine [cytosol] + 0.000223 Pyridoxal 5'-phosphate [cytosol] + 0.000223 Ubiquinol-8 [cytosol] + 0.000223 Riboflavin [cytosol] + 0.209684 L-Serine [cytosol] + 0.000223 Siroheme [cytosol] + 0.004126 Sulfate [cytosol] + 0.006744 Spermidine [cytosol] + 9.8e-05 Succinyl-CoA [cytosol] + 0.000223 5,6,7,8-Tetrahydrofolate [cytosol] + 0.000223 Thiamine diphosphate [cytosol] + 0.246506 L-Threonine [cytosol] + 0.055234 L-Tryptophan [cytosol] + 0.133993 L-Tyrosine [cytosol] + 5.5e-05 Undecaprenyl diphosphate [cytosol] + 0.140101 UTP [cytosol] + 0.411184 L-Valine [cytosol] + 0.000324 Zinc [cytosol] => 53.95 ADP [cytosol] + 53.95 H+ [cytosol] + 53.9459 Phosphate [cytosol] + 0.749831 Diphosphate [cytosol]

Biomass reaction E. coli biomass objective function (iJO1366) - core - with 53.95 GAM estimate: 0.000223 10-Formyltetrahydrofolate [cytosol] + 2.6e-05 [2Fe-2S] iron-sulfur cluster [cytosol] + 0.000223 2-Octaprenyl-6-hydroxyphenol [cytosol] + 0.00026 [4Fe-4S] iron-sulfur cluster [cytosol] + 0.513689 L-Alanine [cytosol] + 0.000223 S-Adenosyl-L-methionine [cytosol] + 0.295792 L-Arginine [cytosol] + 0.241055 L-Asparagine [cytosol] + 0.241055 L-Aspartate [cytosol] + 54.1248 ATP [cytosol] + 0.000122 Bis-molybdopterin guanine dinucleotide [cytosol] + 2e-06 Biotin [cytosol] + 0.005205 Calcium [cytosol] + 0.005205 Chloride [cytosol] + 0.000576 Coenzyme A [cytosol] + 2.5e-05 Co2+ [cytosol] + 0.133508 CTP [cytosol] + 0.000709 Copper [cytosol] + 0.09158 L-Cysteine [cytosol] + 0.026166 DATP [cytosol] + 0.027017 DCTP [cytosol] + 0.027017 DGTP [cytosol] + 0.026166 DTTP [cytosol] + 0.000223 Flavin adenine dinucleotide oxidized [cytosol] + 0.006715 Fe2+ [cytosol] + 0.007808 Iron (Fe3+) [cytosol] + 0.26316 L-Glutamine [cytosol] + 0.26316 L-Glutamate [cytosol] + 0.612638 Glycine [cytosol] + 0.215096 GTP [cytosol] + 48.6015 H2O [cytosol] + 0.094738 L-Histidine [cytosol] + 0.290529 L-Isoleucine [cytosol] + 0.195193 Potassium [cytosol] + 0.019456 KDO(2)-lipid IV(A) [extracellular space] + 0.450531 L-Leucine [cytosol] + 0.343161 L-Lysine [cytosol] + 0.153686 L-Methionine [cytosol] + 0.008675 Magnesium [cytosol] + 0.000223 5,10-Methylenetetrahydrofolate [cytosol] + 0.000691 Manganese [cytosol] + 7e-06 Molybdate [cytosol] + 0.013894 Two disacharide linked murein units, pentapeptide crosslinked tetrapeptide (A2pm->D-ala) (middle of chain) [periplasm] + 0.001831 Nicotinamide adenine dinucleotide [cytosol] + 0.000447 Nicotinamide adenine dinucleotide phosphate [cytosol] + 0.013013 Ammonium [cytosol] + 0.000323 Nickel [cytosol] + 0.017868 Phosphatidylethanolamine (dihexadecanoyl, n-C16:0) [cytosol] + 0.045946 Phosphatidylethanolamine (dihexadecanoyl, n-C16:0) [periplasm] + 0.054154 Phosphatidylethanolamine (dihexadec-9enoyl, n-C16:1) [cytosol] + 0.02106 Phosphatidylethanolamine (dihexadec-9enoyl, n-C16:1) [periplasm] + 0.185265 L-Phenylalanine [cytosol] + 0.000223 Protoheme [cytosol] + 0.221055 L-Proline [cytosol] + 0.000223 Pyridoxal 5'-phosphate [cytosol] + 0.000223 Riboflavin [cytosol] + 0.215792 L-Serine [cytosol] + 0.000223 Siroheme [cytosol] + 0.004338 Sulfate [cytosol] + 0.000223 5,6,7,8-Tetrahydrofolate [cytosol] + 0.000223 Thiamine diphosphate [cytosol] + 0.253687 L-Threonine [cytosol] + 0.056843 L-Tryptophan [cytosol] + 0.137896 L-Tyrosine [cytosol] + 5.5e-05 Undecaprenyl diphosphate [cytosol] + 0.144104 UTP [cytosol] + 0.423162 L-Valine [cytosol] + 0.000341 Zinc [cytosol] => 53.95 ADP [cytosol] + 53.95 H+ [cytosol] + 53.9457 Phosphate [cytosol] + 0.773903 Diphosphate [cytosol]